Pathway figure: Molecules Altering the Intracellular Thiol Content Modulate NF-kB and STAT-1/IRF-1 Signalling Pathways and IL-12 p40 and IL-27 p28 Production in Murine Macrophages
Paper: Molecules Altering the Intracellular Thiol Content Modulate NF-kB and STAT-1/IRF-1 Signalling Pathways and IL-12 p40 and IL-27 p28 Production in Murine Macrophages. Alessandra Fraternale, et al. PLoS One. 2013;8(3):e57866. PMC3594194, F7
Candidate Homo sapiens genes, from OCR of the figure and alias matching: IKBKG, IRF6, NFKBIA, IL12B, KITLG, IL12A, NFKB1

Caption: The binding of ligand to a receptor leads to the recruitment and activation of an IKK complex which phosphorylates IkB-α leading to degradation by the proteasome. NF-kB then translocates to the nucleus to activate target genes regulated by kB sites, such as that of IL-12 p40. I-152, reducing intracellular GSH, may inhibit the enzymatic activity of IKK complex by glutathionylation; as a consequence IkB-α degradation and NF-kB nuclear translocation are inhibited as well. GSH-C4, increasing intracellular GSH, may maintain in a reduced state the cysteine located in the DNA-binding loop so favouring and prolonging NF-kB DNA binding. SCF: SCF complex, Skp, Cullin, F-box containing complex: multi-protein E3 ubiquitin ligase complex.
